superpathway of adenosine nucleotides de novo biosynthesis I (from IMP and L-aspartate)

Organism: Arabidopsis thaliana
Source: AraCyc PMN 17

Reaction steps:
[adenosine ribonucleotides de novo biosynthesis]
1. L-aspartate + IMP + GTP => adenylosuccinate + phosphate + GDP + 2 H+ (EC 6.3.4.4; ADENYLOSUCCINATE-SYNTHASE-RXN)
   no enzyme is linked to this step in the database
2. adenylosuccinate => AMP + fumarate (EC 4.3.2.2; AMPSYN-RXN)
   enzyme: adenylosuccinate lyase, encoded by AT1G36280, AT4G18440
3. ATP + AMP <=> 2 ADP (EC 2.7.4.3; ADENYL-KIN-RXN)
   enzyme: adenylate kinase, encoded by AT3G47460, AT2G39270, AT3G01820, AT5G47840, AT5G62410, AT5G63400, AT5G35170, AT2G27170, AT5G50370, AT5G48600, AT3G54670
   enzyme: AMP kinase, encoded by AT5G60340; evidence: PMID 11696011, 14670601, 21749322, 16664952, 18252705, 7766884, 18162585, 23121860, 15618410. Note: Adenylate kinase (AK) is ubiquitous in the cells of all living organisms and plays a crucial role in adenine nucleotide metabolism, governing the equilibrium of adenylates in vivo. In plants the enzyme's activity has profound consequences for photosynthetic [PMID 11696011] and respiratory metabolism [PMID 14670601], as well as primary metabolism under low oxygen conditions (hypoxia and anoxia) [PMID 21749322]. Various isoforms of AK were found in different subcellular locations and with various functions in a wide range of plant species, such as Zea mays [PMID 16664952], Solanum tuberosum [PMID 18252705], and Oryza sativa [PMID 7766884]. The Arabidopsis thaliana genome contains 10 genes with an adenylate/cytidylate kinase signature, eight of which identified as putative adenylate kinases (AMK1 through AMK7 and AAK6). At least two members (AMK2 and AMK5) of this gene family are targeted to plastids, AMK3 and AMK4 are cytosolic, AMK7 is mitochondrial [PMID 18162585] and AAK6 is located in the nucleus [PMID 23121860]. The location of AMK1 is disputed. In one report a reduced adenylate kinase activity was observe in isolated chloroplasts from mutants with disruption of AMK1, leading to the conclusion that AMK1 is located in plastids [PMID 15618410]. However, later work using a stably transformed GFP-fusion with AMK1 revealed mitochondrial localization [PMID 18162585]. It is possible that this enzyme has dual targeting. Expression analysis found that AMK1 to AMK5 are much higher expressed than AMK6, and that AMK7 is expressed at the detection limit. Expression of AMK2 and AMK5 was positively correlated with the expression of genes involved in photosynthesis and major carbohydrate metabolism, and the expression of AMK3, AMK4, and AMK1 was negatively correlated with genes of photosynthesis and uncorrelated with genes of carbohydrate metabolism. A significant positive correlation was found for the expression of AMK1 with genes of light-independent energy metabolism [PMID 18162585]. The AAK6 gene has been cloned and expressed in Escherichia coli, and the recombinant protein was purified and characterized [PMID 23121860]. The enzyme has characteristic adenylate kinase properties, with ATP as the preferred phosphate donor and AMP as the best phosphate acceptor, although the enzyme can phosporylate a few other nucleotides, including dAMP. AAK6 T-DNA insertion mutants had decreased stem growth compared with wild-type plants, suggesting it is an essential growth factor in Arabidopsis [PMID 23121860].
   enzyme: adenylate kinase, encoded by AT2G37250; located in chloroplast; evidence: PMID 15618410. Note: The enzyme catalyzing the reversible transphosphorylation reaction that interconverts ADP to ATP and AMP, i.e. adenylate kinase has been identified and characterized in Arabidopsis thaliana. The enzyme is located in the chloroplast as demonstrated by both cellular fractionation and green fluorescent protein (GFP) localization experiments [PMID 15618410].
[adenosine deoxyribonucleotides de novo biosynthesis I]
4. ADP + a reduced thioredoxin => dADP + an oxidized thioredoxin + H2O (EC 1.17.4.1; ADPREDUCT-RXN)
   enzyme: ribonucleoside-diphosphate reductase, encoded by AT5G40942.1
   enzyme: ADP reductase, encoded by AT3G23580.1
5. ATP + dADP => ADP + dATP (EC 2.7.4.6; DADPKIN-RXN)
   enzyme: dADP kinase, encoded by AT4G09320.1

Genes (18): AT1G36280, AT4G18440, ATSMC2, AT2G39270, AT3G01820, AMK2, SMC2, ADK1, AT5G35170, TTN7, AAK6, AT5G50370, ADK, SMC3, TTN8, RNR2B, RNR2A, NDPK1

Identifier: PWY-7229
Pathway class: Purine Nucleotide De Novo Biosynthesis
Sub-pathways: adenosine deoxyribonucleotides de novo biosynthesis I; adenosine ribonucleotides de novo biosynthesis
Linked pathways: IMP -> Inosine-5'-phosphate Biosynthesis; L-aspartate -> L-aspartate biosynthesis
